Organism: Acidiphilium cryptum (strain JF-5)

Sub-pathway: L-glutamate 5-semialdehyde from L-glutamate
Step 2 of 2: Gamma-glutamyl phosphate reductase, gene proA (Acry_1548), UniProt A5FYS4, EC 1.2.1.41
  L-glutamate 5-semialdehyde + phosphate + NADP(+) = L-glutamyl 5-phosphate + NADPH + H(+) [RHEA:19541]
  Location: Cytoplasm
  Evidence for the pathway: by sequence model

Pathway: L-proline biosynthesis (amino-acid biosynthesis) in Acidiphilium cryptum (strain JF-5).
